Enzyme class EC 1.14.14.-: Oxidoreductases > Acting on paired donors, with incorporation or reduction of molecular oxygen. The oxygen incorporated need not be derived from O2 > With reduced flavin or flavoprotein as one donor, and incorporation of one atom of oxygen (part 1 of 2)

Members:

- EC 1.14.14.1: unspecific monooxygenase. an organic molecule + reduced [NADPH--hemoprotein reductase] + O2 = an alcohol + oxidized [NADPH--hemoprotein reductase] + H2O + H(+)
- EC 1.14.14.2: Transferred entry: 1.14.14.1 (unspecific monooxygenase)
- EC 1.14.14.3: bacterial luciferase. a long-chain fatty aldehyde + FMNH2 + O2 = a long-chain fatty acid + hnu + FMN + H2O + 2 H(+)
- EC 1.14.14.4: Transferred entry: 1.14.15.7 (choline monooxygenase)
- EC 1.14.14.5: alkanesulfonate monooxygenase. an alkanesulfonate + FMNH2 + O2 = an aldehyde + FMN + sulfite + H2O + 2 H(+)
- EC 1.14.14.6: Transferred entry: 1.14.13.111 (methanesulfonate monooxygenase (NADH))
- EC 1.14.14.7: Transferred entry: 1.14.19.9 (tryptophan 7-halogenase)
- EC 1.14.14.8: anthranilate 3-monooxygenase (FAD). anthranilate + FADH2 + O2 = 3-hydroxyanthranilate + FAD + H2O + H(+)
- EC 1.14.14.9: 4-hydroxyphenylacetate 3-monooxygenase. 4-hydroxyphenylacetate + FADH2 + O2 = 3,4-dihydroxyphenylacetate + FAD + H2O + H(+)
- EC 1.14.14.10: nitrilotriacetate monooxygenase. nitrilotriacetate + FMNH2 + O2 = aminodiacetate + FMN + glyoxylate + H2O
- EC 1.14.14.11: styrene monooxygenase. styrene + FADH2 + O2 = (S)-styrene oxide + FAD + H2O + H(+)
- EC 1.14.14.12: 3-hydroxy-9,10-secoandrosta-1,3,5(10)-triene-9,17-dione monooxygenase. 3-hydroxy-9,10-secoandrosta-1,3,5(10)-triene-9,17-dione + FMNH2 + O2 = 3,4-dihydroxy-9,10-secoandrosta-1,3,5(10)-triene-9,17-dione + FMN + H2O + H(+)
- EC 1.14.14.13: 4-(gamma-L-glutamylamino)butanoyl-[BtrI acyl-carrier protein] monooxygenase. 4-(gamma-L-glutamylamino)butanoyl-[BtrI ACP] + FMNH2 + O2 = 4-(gamma-L-glutamylamino)-(2S)-2-hydroxybutanoyl-[BtrI ACP] + FMN + H2O + H(+)
- EC 1.14.14.14: aromatase. (1) testosterone + 3 reduced [NADPH--hemoprotein reductase] + 3 O2 = 17beta-estradiol + formate + 3 oxidized [NADPH--hemoprotein reductase] + 4 H2O + 4 H(+). (2) androst-4-ene-3,17-dione + 3 reduced [NADPH--hemoprotein reductase] + 3 O2 = estrone + formate + 3 oxidized [NADPH--hemoprotein reductase] + 4 H2O + 4 H(+)
- EC 1.14.14.15: (3S)-3-amino-3-(3-chloro-4-hydroxyphenyl)propanoyl-[peptidyl-carrier protein SgcC2] monooxygenase. (3S)-3-amino-3-(3-chloro-4-hydroxyphenyl)propanoyl-[SgcC2 peptidyl-carrier protein] + FADH2 + O2 = (3S)-3-amino-3-(3-chloro-4,5-dihydroxyphenyl)propanoyl-[SgcC2 peptidyl-carrier protein] + FAD + H2O + H(+)
- EC 1.14.14.16: steroid 21-monooxygenase. (1) progesterone + reduced [NADPH--hemoprotein reductase] + O2 = 21-hydroxyprogesterone + oxidized [NADPH--hemoprotein reductase] + H2O + H(+). (2) 17alpha-hydroxyprogesterone + reduced [NADPH--hemoprotein reductase] + O2 = 11-deoxycortisol + oxidized [NADPH--hemoprotein reductase] + H2O + H(+)
- EC 1.14.14.17: squalene monooxygenase. squalene + reduced [NADPH--hemoprotein reductase] + O2 = (S)-2,3-epoxysqualene + oxidized [NADPH--hemoprotein reductase] + H2O + H(+)
- EC 1.14.14.18: heme oxygenase (biliverdin-producing). heme b + 3 reduced [NADPH--hemoprotein reductase] + 3 O2 = biliverdin IXalpha + CO + Fe(2+) + 3 oxidized [NADPH--hemoprotein reductase] + 3 H2O + H(+)
- EC 1.14.14.19: steroid 17alpha-monooxygenase. a C21-steroid + reduced [NADPH--hemoprotein reductase] + O2 = a 17alpha-hydroxy-C21-steroid + oxidized [NADPH--hemoprotein reductase] + H2O + H(+)
- EC 1.14.14.20: phenol 2-monooxygenase (FADH2). phenol + FADH2 + O2 = catechol + FAD + H2O + H(+)
- EC 1.14.14.21: dibenzothiophene monooxygenase. dibenzothiophene + 2 FMNH2 + 2 O2 = dibenzothiophene 5,5-dioxide + 2 FMN + 2 H2O + 2 H(+)
- EC 1.14.14.22: dibenzothiophene sulfone monooxygenase. dibenzothiophene 5,5-dioxide + FMNH2 + NADH + O2 = 2'-hydroxybiphenyl-2-sulfinate + FMN + NAD(+) + H2O + H(+)
- EC 1.14.14.23: cholesterol 7alpha-monooxygenase. cholesterol + reduced [NADPH--hemoprotein reductase] + O2 = 7alpha-hydroxycholesterol + oxidized [NADPH--hemoprotein reductase] + H2O + H(+)
- EC 1.14.14.24: vitamin D 25-hydroxylase. calciol + reduced [NADPH--hemoprotein reductase] + O2 = calcidiol + oxidized [NADPH--hemoprotein reductase] + H2O + H(+)
- EC 1.14.14.25: cholesterol 24-hydroxylase. cholesterol + reduced [NADPH--hemoprotein reductase] + O2 = (24S)-hydroxycholesterol + oxidized [NADPH--hemoprotein reductase] + H2O + H(+)
- EC 1.14.14.26: 24-hydroxycholesterol 7alpha-hydroxylase. (24S)-hydroxycholesterol + reduced [NADPH--hemoprotein reductase] + O2 = (24S)-7alpha-dihydroxycholesterol + oxidized [NADPH--hemoprotein reductase] + H2O + H(+)
- EC 1.14.14.27: resorcinol 4-hydroxylase (FADH2). resorcinol + FADH2 + O2 = benzene-1,2,4-triol + FAD + H2O + H(+)
- EC 1.14.14.28: long-chain alkane monooxygenase. a long-chain alkane + FMNH2 + O2 = a long chain fatty alcohol + FMN + H2O + H(+)
- EC 1.14.14.29: 25/26-hydroxycholesterol 7alpha-hydroxylase. (1) 25-hydroxycholesterol + reduced [NADPH--hemoprotein reductase] + O2 = 7alpha,25-dihydroxycholesterol + oxidized [NADPH--hemoprotein reductase] + H2O + H(+). (2) (25R)-cholest-5-ene-3beta,26-diol + reduced [NADPH--hemoprotein reductase] + O2 = (25R)-cholest-5-en-3beta,7alpha,26-triol + oxidized [NADPH--hemoprotein reductase] + H2O + H(+)
- EC 1.14.14.30: isobutylamine N-monooxygenase. (1) 2-methylpropan-1-amine + FADH2 + O2 = N-(2-methylpropyl)hydroxylamine + FAD + H2O + 2 H(+). (2) 2-methylpropan-1-amine + FMNH2 + O2 = N-(2-methylpropyl)hydroxylamine + FMN + H2O + 2 H(+)
- EC 1.14.14.31: ipsdienol synthase. beta-myrcene + reduced [NADPH--hemoprotein reductase] + O2 = (4R)-ipsdienol + oxidized [NADPH--hemoprotein reductase] + H2O + H(+)
- EC 1.14.14.32: 17alpha-hydroxyprogesterone deacetylase. (1) 17alpha-hydroxyprogesterone + reduced [NADPH--hemoprotein reductase] + O2 = androst-4-ene-3,17-dione + acetate + oxidized [NADPH--hemoprotein reductase] + H2O + 2 H(+). (2) 17alpha-hydroxypregnenolone + reduced [NADPH--hemoprotein reductase] + O2 = 3beta-hydroxyandrost-5-en-17-one + acetate + oxidized [NADPH--hemoprotein reductase] + H2O + 2 H(+)
- EC 1.14.14.33: ethylenediaminetetraacetate monooxygenase. EDTA + 2 FMNH2 + 2 O2 = ethylenediaminediacetate + 2 FMN + 2 glyoxylate + 2 H2O + 3 H(+)
- EC 1.14.14.34: methanesulfonate monooxygenase (FMNH2). methanesulfonate + FMNH2 + O2 = FMN + sulfite + formaldehyde + H2O + 2 H(+)
- EC 1.14.14.35: dimethylsulfone monooxygenase. dimethyl sulfone + FMNH2 + O2 = methanesulfinate + FMN + formaldehyde + H2O + 2 H(+)
- EC 1.14.14.36: tyrosine N-monooxygenase. L-tyrosine + 2 reduced [NADPH--hemoprotein reductase] + 2 O2 = (E)-4-hydroxyphenylacetaldehyde oxime + 2 oxidized [NADPH--hemoprotein reductase] + CO2 + 3 H2O + 2 H(+)
- EC 1.14.14.37: 4-hydroxyphenylacetaldehyde oxime monooxygenase. (E)-4-hydroxyphenylacetaldehyde oxime + reduced [NADPH--hemoprotein reductase] + O2 = (S)-4-hydroxymandelonitrile + oxidized [NADPH--hemoprotein reductase] + 2 H2O + H(+)
- EC 1.14.14.38: valine N-monooxygenase. L-valine + 2 reduced [NADPH--hemoprotein reductase] + 2 O2 = (E)-2-methylpropanal oxime + 2 oxidized [NADPH--hemoprotein reductase] + CO2 + 3 H2O + 2 H(+)
- EC 1.14.14.39: isoleucine N-monooxygenase. L-isoleucine + 2 reduced [NADPH--hemoprotein reductase] + 2 O2 = (1E,2S)-2-methylbutanal oxime + 2 oxidized [NADPH--hemoprotein reductase] + CO2 + 3 H2O + 2 H(+)
- EC 1.14.14.40: phenylalanine N-monooxygenase. L-phenylalanine + 2 reduced [NADPH--hemoprotein reductase] + 2 O2 = (E)-phenylacetaldehyde oxime + 2 oxidized [NADPH--hemoprotein reductase] + CO2 + 3 H2O + 2 H(+)
- EC 1.14.14.41: (E)-2-methylbutanal oxime monooxygenase. (1) (1E,2S)-2-methylbutanal oxime + reduced [NADPH--hemoprotein reductase] + O2 = 2-hydroxy-2-methylbutanenitrile + oxidized [NADPH--hemoprotein reductase] + 2 H2O + H(+). (2) (E)-2-methylpropanal oxime + reduced [NADPH--hemoprotein reductase] + O2 = 2-hydroxy-2-methylpropanenitrile + oxidized [NADPH--hemoprotein reductase] + 2 H2O + H(+)
- EC 1.14.14.42: homomethionine N-monooxygenase. an L-polyhomomethionine + 2 reduced [NADPH--hemoprotein reductase] + 2 O2 = an (E)-omega-(methylsulfanyl)-alkanal oxime + 2 oxidized [NADPH--hemoprotein reductase] + CO2 + 3 H2O + 2 H(+)
- EC 1.14.14.43: (methylsulfanyl)alkanaldoxime N-monooxygenase. an (E)-omega-(methylsulfanyl)-alkanal oxime + glutathione + reduced [NADPH--hemoprotein reductase] + O2 = an S-[(1E)-1-(hydroxyimino)-omega-(methylsulfanyl)alkyl]-L-glutathione + oxidized [NADPH--hemoprotein reductase] + 2 H2O + H(+)
- EC 1.14.14.44: phenylacetaldehyde oxime monooxygenase. (E)-phenylacetaldehyde oxime + reduced [NADPH--hemoprotein reductase] + O2 = (R)-mandelonitrile + oxidized [NADPH--hemoprotein reductase] + 2 H2O + H(+)
- EC 1.14.14.45: aromatic aldoxime N-monooxygenase. (1) (E)-(indol-3-yl)acetaldehyde oxime + glutathione + reduced [NADPH--hemoprotein reductase] + O2 = (E)-1-(glutathione-S-yl)-2-(1H-indol-3-yl)acetohydroximate + oxidized [NADPH--hemoprotein reductase] + 2 H2O + H(+). (2) (E)-phenylacetaldehyde oxime + glutathione + reduced [NADPH--hemoprotein reductase] + O2 = (Z)-1-(glutathione-S-yl)-2-phenylacetohydroximate + oxidized [NADPH--hemoprotein reductase] + 2 H2O + H(+)
- EC 1.14.14.46: pimeloyl-[acyl-carrier protein] synthase. a C2-C8-saturated long-chain fatty acyl-[ACP] + 2 reduced [flavodoxin] + 3 O2 = 6-carboxyhexanoyl-[ACP] + a fatty aldehyde + 2 oxidized [flavodoxin] + 3 H2O + 3 H(+)
- EC 1.14.14.47: nitric-oxide synthase (flavodoxin). 3 reduced [flavodoxin] + 2 L-arginine + 4 O2 = 3 oxidized [flavodoxin] + 2 L-citrulline + 2 nitric oxide + 4 H2O + 5 H(+)
- EC 1.14.14.48: jasmonoyl-L-amino acid 12-hydroxylase. a jasmonyl-L-amino acid + reduced [NADPH--hemoprotein reductase] + O2 = a 12-hydroxyjasmonyl-L-alpha-amino acid + oxidized [NADPH--hemoprotein reductase] + H2O + H(+)
- EC 1.14.14.49: 12-hydroxyjasmonoyl-L-amino acid 12-hydroxylase. a 12-hydroxyjasmonyl-L-alpha-amino acid + 2 reduced [NADPH--hemoprotein reductase] + 2 O2 = a 12-hydroxy-12-oxojasmonyl-L-alpha-amino acid + 2 oxidized [NADPH--hemoprotein reductase] + 3 H2O + 3 H(+)
- EC 1.14.14.50: tabersonine 3-oxygenase. (1) 16-methoxytabersonine + reduced [NADPH--hemoprotein reductase] + O2 = (3R)-1,2-didehydro-3-hydroxy-16-methoxy-2,3-dihydrotabersonine + oxidized [NADPH--hemoprotein reductase] + H2O + H(+). (2) (-)-tabersonine + reduced [NADPH--hemoprotein reductase] + O2 = (3R)-1,2-didehydro-3-hydroxy-2,3-dihydrotabersonine + oxidized [NADPH--hemoprotein reductase] + H2O + H(+)
- EC 1.14.14.51: (S)-limonene 6-monooxygenase. (4S)-limonene + reduced [NADPH--hemoprotein reductase] + O2 = (1S,5R)-carveol + oxidized [NADPH--hemoprotein reductase] + H2O + H(+)
- EC 1.14.14.52: (S)-limonene 7-monooxygenase. (4S)-limonene + reduced [NADPH--hemoprotein reductase] + O2 = (4S)-perillyl alcohol + oxidized [NADPH--hemoprotein reductase] + H2O + H(+)
- EC 1.14.14.53: (R)-limonene 6-monooxygenase. (4R)-limonene + reduced [NADPH--hemoprotein reductase] + O2 = (1R,5S)-carveol + oxidized [NADPH--hemoprotein reductase] + H2O + H(+)
- EC 1.14.14.54: phenylacetate 2-hydroxylase. 2-phenylacetate + reduced [NADPH--hemoprotein reductase] + O2 = (2-hydroxyphenyl)acetate + oxidized [NADPH--hemoprotein reductase] + H2O + H(+)
- EC 1.14.14.55: quinine 3-monooxygenase. quinine + reduced [NADPH--hemoprotein reductase] + O2 = 3-hydroxyquinine + oxidized [NADPH--hemoprotein reductase] + H2O + H(+)
- EC 1.14.14.56: 1,8-cineole 2-exo-monooxygenase. 1,8-cineole + reduced [NADPH--hemoprotein reductase] + O2 = 2-exo-hydroxy-1,8-cineole + oxidized [NADPH--hemoprotein reductase] + H2O + H(+)
- EC 1.14.14.57: taurochenodeoxycholate 6alpha-hydroxylase. (1) taurochenodeoxycholate + reduced [NADPH--hemoprotein reductase] + O2 = taurohyocholate + oxidized [NADPH--hemoprotein reductase] + H2O + H(+). (2) lithocholate + reduced [NADPH--hemoprotein reductase] + O2 = hyodeoxycholate + oxidized [NADPH--hemoprotein reductase] + H2O + H(+)
- EC 1.14.14.58: trimethyltridecatetraene synthase. (6E,10E)-geranyllinalool + reduced [NADPH--hemoprotein reductase] + O2 = (3E,7E)-4,8,12-trimethyltrideca 1,3,7,11-tetraene + but-3-en-2-one + oxidized [NADPH--hemoprotein reductase] + 2 H2O + H(+)
- EC 1.14.14.59: dimethylnonatriene synthase. (3S,6E)-nerolidol + reduced [NADPH--hemoprotein reductase] + O2 = (3E)-4,8-dimethylnona-1,3,7-triene + but-3-en-2-one + oxidized [NADPH--hemoprotein reductase] + 2 H2O + H(+)
- EC 1.14.14.60: ferruginol monooxygenase. ferruginol + reduced [NADPH--hemoprotein reductase] + O2 = 11-hydroxyferruginol + oxidized [NADPH--hemoprotein reductase] + H2O + H(+)
- EC 1.14.14.61: carnosic acid synthase. 11-hydroxyferruginol + 3 reduced [NADPH--hemoprotein reductase] + 3 O2 = carnosate + 3 oxidized [NADPH--hemoprotein reductase] + 4 H2O + 4 H(+)
- EC 1.14.14.62: salviol synthase. ferruginol + reduced [NADPH--hemoprotein reductase] + O2 = salviol + oxidized [NADPH--hemoprotein reductase] + H2O + H(+)
- EC 1.14.14.63: beta-amyrin 16beta-monooxygenase. beta-amyrin + reduced [NADPH--hemoprotein reductase] + O2 = maniladiol + oxidized [NADPH--hemoprotein reductase] + H2O + H(+)
- EC 1.14.14.64: beta-amyrin 6beta-monooxygenase. beta-amyrin + reduced [NADPH--hemoprotein reductase] + O2 = daturadiol + oxidized [NADPH--hemoprotein reductase] + H2O + H(+)
- EC 1.14.14.65: sugiol synthase. ferruginol + 2 reduced [NADPH--hemoprotein reductase] + 2 O2 = sugiol + 2 oxidized [NADPH--hemoprotein reductase] + 3 H2O + 2 H(+)
- EC 1.14.14.66: marmesin synthase. demethylsuberosin + reduced [NADPH--hemoprotein reductase] + O2 = (7S)-marmesin + oxidized [NADPH--hemoprotein reductase] + H2O + H(+)
- EC 1.14.14.67: 11-hydroxysugiol 20-monooxygenase. 11-hydroxysugiol + reduced [NADPH--hemoprotein reductase] + O2 = 11,20-dihydroxysugiol + oxidized [NADPH--hemoprotein reductase] + H2O + H(+)
- EC 1.14.14.68: syn-pimaradiene 3-monooxygenase. 9beta-pimara-7,15-diene + reduced [NADPH--hemoprotein reductase] + O2 = 9beta-pimara-7,15-diene-3beta-ol + oxidized [NADPH--hemoprotein reductase] + H2O + H(+)
- EC 1.14.14.69: ent-cassadiene hydroxylase. ent-cassa-12,15-diene + 3 reduced [NADPH--hemoprotein reductase] + 3 O2 = ent-3beta-hydroxycassa-12,15-dien-2-one + 3 oxidized [NADPH--hemoprotein reductase] + 4 H2O + 3 H(+)
- EC 1.14.14.70: ent-sandaracopimaradiene 3-hydroxylase. ent-sandaracopimara-8(14),15-diene + reduced [NADPH--hemoprotein reductase] + O2 = ent-sandaracopimaradien-3beta-ol + oxidized [NADPH--hemoprotein reductase] + H2O + H(+)
- EC 1.14.14.71: cucurbitadienol 11-hydroxylase. cucurbitadienol + 2 reduced [NADPH--hemoprotein reductase] + 2 O2 = 11-oxocucurbitadienol + 2 oxidized [NADPH--hemoprotein reductase] + 3 H2O + 2 H(+)
- EC 1.14.14.72: drimenol monooxygenase. (5S,9S,10S)-drim-7-en-11-ol + reduced [NADPH--hemoprotein reductase] + O2 = (5S,10S)-(9R)-7-drimene-11,12-diol + oxidized [NADPH--hemoprotein reductase] + H2O + H(+)
- EC 1.14.14.73: albendazole monooxygenase (sufoxide-forming). (1) albendazole + reduced [NADPH--hemoprotein reductase] + O2 = albendazole S-oxide + oxidized [NADPH--hemoprotein reductase] + H2O + H(+). (2) fenbendazole + reduced [NADPH--hemoprotein reductase] + O2 = fenbendazole S-oxide + oxidized [NADPH--hemoprotein reductase] + H2O + H(+)
- EC 1.14.14.74: albendazole monooxygenase (hydroxylating). albendazole + reduced [NADPH--hemoprotein reductase] + O2 = hydroxyalbendazole + oxidized [NADPH--hemoprotein reductase] + H2O + H(+)
- EC 1.14.14.75: fenbendazole monooxygenase (4'-hydroxylating). fenbendazole + reduced [NADPH--hemoprotein reductase] + O2 = 4'-hydroxyfenbendazole + oxidized [NADPH--hemoprotein reductase] + H2O + H(+)
- EC 1.14.14.76: ent-isokaurene C2/C3-hydroxylase. ent-isokaurene + 2 reduced [NADPH--hemoprotein reductase] + 2 O2 = ent-isokaurene-2beta,3beta-diol + 2 oxidized [NADPH--hemoprotein reductase] + 2 H2O + 2 H(+)
- EC 1.14.14.77: phenylacetonitrile alpha-monooxygenase. phenylacetonitrile + reduced [NADPH--hemoprotein reductase] + O2 = (R)-mandelonitrile + oxidized [NADPH--hemoprotein reductase] + H2O + H(+)
- EC 1.14.14.78: phylloquinone omega-hydroxylase. phylloquinone + reduced [NADPH--hemoprotein reductase] + O2 = omega-hydroxyphylloquinone + oxidized [NADPH--hemoprotein reductase] + H2O + H(+)
- EC 1.14.14.79: docosahexaenoic acid omega-hydroxylase. (4Z,7Z,10Z,13Z,16Z,19Z)-docosahexaenoate + reduced [NADPH--hemoprotein reductase] + O2 = 22-hydroxy-(4Z,7Z,10Z,13Z,16Z,19Z)-docosahexaenoate + oxidized [NADPH--hemoprotein reductase] + H2O + H(+)
- EC 1.14.14.80: long-chain fatty acid omega-monooxygenase. an omega-methyl-long-chain fatty acid + reduced [NADPH--hemoprotein reductase] + O2 = an omega-hydroxy-long-chain fatty acid + oxidized [NADPH--hemoprotein reductase] + H2O + H(+)
- EC 1.14.14.81: flavonoid 3',5'-hydroxylase. a 3',5'-unsubstituted flavanone + 2 reduced [NADPH--hemoprotein reductase] + 2 O2 = a 3',5'-dihydroxyflavanone + 2 oxidized [NADPH--hemoprotein reductase] + 2 H2O + 2 H(+)
- EC 1.14.14.82: flavonoid 3'-monooxygenase. a 3'-unsubstituted flavone + reduced [NADPH--hemoprotein reductase] + O2 = a 3'-hydroxyflavone + oxidized [NADPH--hemoprotein reductase] + H2O + H(+)
- EC 1.14.14.83: geraniol 8-hydroxylase. (2E)-geraniol + reduced [NADPH--hemoprotein reductase] + O2 = (6E)-8-hydroxygeraniol + oxidized [NADPH--hemoprotein reductase] + H2O + H(+)
- EC 1.14.14.84: linalool 8-monooxygenase. linalool + 2 reduced [NADPH--hemoprotein reductase] + 2 O2 = (6E)-8-oxolinalool + 2 oxidized [NADPH--hemoprotein reductase] + 3 H2O + 2 H(+)
- EC 1.14.14.85: 7-deoxyloganate 7-hydroxylase. 7-deoxyloganate + reduced [NADPH--hemoprotein reductase] + O2 = loganate + oxidized [NADPH--hemoprotein reductase] + H2O + H(+)
- EC 1.14.14.86: ent-kaurene monooxygenase. ent-kaur-16-ene + 3 reduced [NADPH--hemoprotein reductase] + 3 O2 = ent-kaur-16-en-19-oate + 3 oxidized [NADPH--hemoprotein reductase] + 4 H2O + 4 H(+)
- EC 1.14.14.87: 2-hydroxyisoflavanone synthase. (1) (2S)-liquiritigenin + reduced [NADPH--hemoprotein reductase] + O2 = (2R,3S)-2,4',7-trihydroxyisoflavanone + oxidized [NADPH--hemoprotein reductase] + H2O + H(+). (2) (2S)-naringenin + reduced [NADPH--hemoprotein reductase] + O2 = 2-hydroxy-2,3-dihydrogenistein + oxidized [NADPH--hemoprotein reductase] + H2O + H(+)
- EC 1.14.14.88: isoflavone 3'-hydroxylase. formononetin + reduced [NADPH--hemoprotein reductase] + O2 = calycosin + oxidized [NADPH--hemoprotein reductase] + H2O + H(+)
- EC 1.14.14.89: 4'-methoxyisoflavone 2'-hydroxylase. formononetin + reduced [NADPH--hemoprotein reductase] + O2 = 2'-hydroxyformononetin + oxidized [NADPH--hemoprotein reductase] + H2O + H(+)
- EC 1.14.14.90: isoflavone 2'-hydroxylase. a 2'-unsubstituted isoflavone + reduced [NADPH--hemoprotein reductase] + O2 = a 2'-hydroxyisoflavone + oxidized [NADPH--hemoprotein reductase] + H2O + H(+)
- EC 1.14.14.91: trans-cinnamate 4-monooxygenase. (E)-cinnamate + reduced [NADPH--hemoprotein reductase] + O2 = (E)-4-coumarate + oxidized [NADPH--hemoprotein reductase] + H2O + H(+)
- EC 1.14.14.92: benzoate 4-monooxygenase. benzoate + reduced [NADPH--hemoprotein reductase] + O2 = 4-hydroxybenzoate + oxidized [NADPH--hemoprotein reductase] + H2O + H(+)
- EC 1.14.14.93: 3,9-dihydroxypterocarpan 6a-monooxygenase. (6aR,11aR)-3,9-dihydroxypterocarpan + reduced [NADPH--hemoprotein reductase] + O2 = (6aS,11aS)-3,6a,9-trihydroxypterocarpan + oxidized [NADPH--hemoprotein reductase] + H2O + H(+)
- EC 1.14.14.94: leukotriene-B4 20-monooxygenase. leukotriene B4 + reduced [NADPH--hemoprotein reductase] + O2 = 20-hydroxy-leukotriene B4 + oxidized [NADPH--hemoprotein reductase] + H2O + H(+)
- EC 1.14.14.95: germacrene A hydroxylase. (+)-(R)-germacrene A + 3 reduced [NADPH--hemoprotein reductase] + 3 O2 = germacra-1(10),4,11(13)-trien-12-oate + 3 oxidized [NADPH--hemoprotein reductase] + 4 H2O + 4 H(+)
- EC 1.14.14.96: 5-O-(4-coumaroyl)-D-quinate 3'-monooxygenase. trans-5-O-(4-coumaroyl)-D-quinate + reduced [NADPH--hemoprotein reductase] + O2 = 5-O-[(E)-caffeoyl]-D-quinate + oxidized [NADPH--hemoprotein reductase] + H2O + H(+)
- EC 1.14.14.97: methyltetrahydroprotoberberine 14-monooxygenase. (1) (S)-cis-N-methylcanadine + reduced [NADPH--hemoprotein reductase] + O2 = allocryptopine + oxidized [NADPH--hemoprotein reductase] + H2O + 2 H(+). (2) (S)-cis-N-methylstylopine + reduced [NADPH--hemoprotein reductase] + O2 = protopine + oxidized [NADPH--hemoprotein reductase] + H2O + 2 H(+)
- EC 1.14.14.98: protopine 6-monooxygenase. protopine + reduced [NADPH--hemoprotein reductase] + O2 = 6-hydroxyprotopine + oxidized [NADPH--hemoprotein reductase] + H2O + H(+)
- EC 1.14.14.99: (S)-limonene 3-monooxygenase. (4S)-limonene + reduced [NADPH--hemoprotein reductase] + O2 = (1S,6R)-isopiperitenol + oxidized [NADPH--hemoprotein reductase] + H2O + H(+)
- EC 1.14.14.100: dihydrosanguinarine 10-monooxygenase. dihydrosanguinarine + reduced [NADPH--hemoprotein reductase] + O2 = 10-hydroxydihydrosanguinarine + oxidized [NADPH--hemoprotein reductase] + H2O + H(+)
- EC 1.14.14.101: dihydrochelirubine 12-monooxygenase. dihydrochelirubine + reduced [NADPH--hemoprotein reductase] + O2 = 12-hydroxydihydrochelirubine + oxidized [NADPH--hemoprotein reductase] + H2O + H(+)
- EC 1.14.14.102: N-methylcoclaurine 3'-monooxygenase. (S)-N-methylcoclaurine + reduced [NADPH--hemoprotein reductase] + O2 = (S)-3'-hydroxy-N-methylcoclaurine + oxidized [NADPH--hemoprotein reductase] + H2O + H(+)
- EC 1.14.14.103: tabersonine 16-hydroxylase. (-)-tabersonine + reduced [NADPH--hemoprotein reductase] + O2 = 16-hydroxytabersonine + oxidized [NADPH--hemoprotein reductase] + H2O + H(+)
